PSMB8: innate immunity interactions
Curated in InnateDB. Organism: Homo sapiens.

IRF1 interacts with PSMB8 (transcriptional regulation; PSMB8 dna). chromatin immunoprecipitation assays, epithelial cell, colorectal adenocarcinoma cell line, PMID 15907481
PSMB8 interacts with PRDM1 (physical association; PSMB8 dna). chromatin immunoprecipitation assay, B cell, plasmacytoma cell line, PMID 20421211